5-aminoimidazole ribonucleotide biosynthesis II

Source: MetaCyc pathway diagram

Processes:
1. gln + H2O + PRPP <=> diphosphate + 5-phospho-β-D-ribosylamine + glu
   catalysed by: Ade4 (needs or is activated by Mg2+) (inhibited by AMP, Zn2+, GTP, Ca2+, ITP, ADP, Co2+, Fe2+, ATP); Ade4 (needs or is activated by Mg2+) (inhibited by AMP, Co2+, Fe2+, GTP, ADP, Zn2+, Ca2+, ATP, ITP); PurF (needs or is activated by Mg2+, GTP, GDP) (inhibited by L-2-amino-4-oxo-5-chloropentanoate, 6-diazo-5-oxonorleucine, iodoacetamide, XMP, p-mercuribenzoate, ADP, AMP, GMP, IMP); ATase
2. gly + 5-phospho-β-D-ribosylamine + ATP => phosphate + H+ + ADP + GAR
   catalysed by: GART [cytoplasm]; bifunctional purine biosynthetic protein ADE5,7 (needs or is activated by K+, Mg2+) (inhibited by AMP); PurD (inhibited by 5-phospho-β-D-ribosylamine, adenosine 5'[β,γ-methylene]triphosphate, β-alanine)
3. formate + ATP + GAR => phosphate + H+ + FGAR + ADP
   catalysed by: PurT
4. ATP + gln + H2O + FGAR => ADP + H+ + glu + FGAM + phosphate
   catalysed by: Ade6 [cytoplasm]; FGAMS [cytoplasm]; PurL
5. ATP + FGAM => AIR + phosphate + H+ + ADP
   catalysed by: GART [cytoplasm]; bifunctional purine biosynthetic protein ADE5,7 (needs or is activated by K+, Mg2+) (inhibited by AMP); PurM (needs or is activated by K+, Mg2+) (inhibited by phosphate, ADP, AIR)

Identifier: PWY-6122
